Urea degradation in Streptococcus salivarius (strain 57.I)

Class: Nitrogen metabolism

Sub-pathway: CO(2) and NH(3) from urea (urease route)
Step 1 of 1: Urease subunit gamma, gene ureA (Ssal_01902), UniProt Q55053, EC 3.5.1.5
  urea + 2 H2O + H(+) = hydrogencarbonate + 2 NH4(+) [RHEA:20557]
  Location: Cytoplasm
  Function: Ureolysis may allow urea to be employed as a nitrogen source for growth and produces ammonia which may protect from killing at low pH.
  Evidence for the pathway: by sequence model
Step 1 of 1: Urease subunit beta, gene ureB (Ssal_01901), UniProt Q55054, EC 3.5.1.5
  urea + 2 H2O + H(+) = hydrogencarbonate + 2 NH4(+) [RHEA:20557]
  Location: Cytoplasm
  Evidence for the pathway: by sequence model
Step 1 of 1: Urease subunit alpha, gene ureC (Ssal_01900), UniProt P50047, EC 3.5.1.5
  urea + 2 H2O + H(+) = hydrogencarbonate + 2 NH4(+) [RHEA:20557]
  Cofactors: Ni cation
  Location: Cytoplasm
  Evidence for the pathway: by sequence model
